SPREAD1-SPREAD2
Signalling relations curated in SPIKE. Organism: Homo sapiens.
The encoded protein can act as a homodimer or as a heterodimer with SPRED2 to regulate activation of the MAP kinase cascade

- Complex with members: